SCF(TIR1) ubiquitin ligase complex, variant CUL1-RBX1A-ASK3
Organism: Arabidopsis thaliana
Complex Portal accession: CPX-1516
Also called: CRL1 complex; Cullin-RING Ligase 1 complex; Cullin-RING ubiquitin Ligase 1 complex; Cullin-Really Interesting New Gene E3 Ligase 1; Cullin-RING E3 ubiquitin ligase 1; SCF-TIR1 ubiquitin-ligase complex
Assembly: Heterotetramer

SCF-TIR1 is a member of the SCF (Skp1-Cullin-F-box) E3 ubiquitin ligase family, which catalyse the last step of ubiquitination cascade, promoting transfer of ubiquitin from an E2 enzyme to form a covalent bond with a substrate lysine. It perceives auxin signal and degrades Aux/IAA transcription repressors.

Properties: CUL1 is elongated and functions as a scaffold in the complex. ASK3 binds to the N-terminal region of CUL1 and acts as an adapter recruiting the F-box protein TIR1 which binds to indole-3-acetic acid (IAA) and the substrate, Aux/IAA transcription repressors. RBX1A binds to the C-terminal cullin-homology domain of CUL1 and recruits E2 enzyme. The leucine-rich repeat domain of TIR1 contains an inositol hexakisphosphate co-factor and recognizes auxin and the Aux/IAA polypeptide substrate through a single surface pocket. Anchored to the base of the TIR1 pocket, auxin binds to a partially promiscuous site. Docked on top of auxin, the Aux/IAA substrate peptide occupies the rest of the TIR1 pocket and completely encloses the hormone-binding site. By filling in a hydrophobic cavity at the protein interface, auxin enhances the TIR1-substrate interactions by acting as a molecular glue.

Gene Ontology: response to auxin (GO:0009733); SCF ubiquitin ligase complex (GO:0019005); auxin-activated signaling pathway (GO:0009734)

Components:
1. myo-inositol hexakisphosphate (CHEBI:17401), 1 copy
2. zinc(2+) (CHEBI:29105), 3 copies
3. TIR1 (Protein TRANSPORT INHIBITOR RESPONSE 1, UniProt Q570C0), 1 copy
4. RBX1A (RING-box protein 1a, UniProt Q940X7), 1 copy
5. CUL1 (Cullin-1, UniProt Q94AH6), 1 copy
6. ASK3 (SKP1-like protein 3, UniProt Q9SL93), 1 copy

Ligands: indole-3-acetic acid (IAA) (CHEBI:16411)
EC: 2.3.2.27
Evidence: biological system reconstruction evidence based on inference from background scientific knowledge used in manual assertion (ECO:0005547)
References: PMID 17410169, PMID 21554755